MNXR206391: reaction in the MetaNetX namespace

Reaction: (9Z)-hexadecenoate (MNXM1107900) + PE(0:0/16:1(9Z)) (MNXM1132942) + H(+) (MNXM1) = 1,2-di-(9Z-hexadecenoyl)-sn-glycero-3-phosphoethanolamine (MNXM739593) + H2O (WATER)
Mass and charge balanced.
Compounds:
- (9Z)-hexadecenoate (MNXM1107900; chebi:32372), C16H29O2, charge -1, SMILES CCCCCC/C=C\CCCCCCCC(=O)[O-]
- PE(0:0/16:1(9Z)) (MNXM1132942; chebi:145248), C21H42NO7P, charge 0, SMILES CCCCCC/C=C\CCCCCCCC(=O)O[C@H](CO)COP(=O)(O)OCCN
- H(+) (MNXM1; mnx:PROTON), H, charge 1, SMILES [H+]
- 1,2-di-(9Z-hexadecenoyl)-sn-glycero-3-phosphoethanolamine (MNXM739593; chebi:138145), C37H70NO8P, charge 0, SMILES CCCCCC/C=C\CCCCCCCC(=O)OC[C@H](COP(=O)([O-])OCC[NH3+])OC(=O)CCCCCCC/C=C\CCCCCC
- H2O (WATER; mnx:WATER), H2O, charge 0, SMILES [H]O[H]

The same reaction in each source database:
- VMH PLIPA1E161: Water + phosphatidylethanolamine (dihexadec-9enoyl, n-C16:1) => h + Hexadecenoate (n-C16:1) + 2-Acyl-sn-glycero-3-phosphoethanolamine (n-C16:1)
